Organism: Homo sapiens
Modification: dephosphorylation

Substrates and sites (the sources may list a subunit or partner of the modifying enzyme):
- STAT3: Tyr705 [SIGNOR; PMID 31900385]

Enzyme: PTPRM
Protein name: Receptor-type tyrosine-protein phosphatase mu